Candidate Homo sapiens genes, from OCR of the figure and alias matching: NUP214, VMA21, RBM42, RAB25, LZTS1, ACADM, CS, DLAT, SDHA, ACAT2
Candidate Mus musculus genes, from OCR of the figure and alias matching: Nup214, Vma21, Rbm42, Rab25, Lzts1, Acadm, sch, Cs, Dlat, Sdha, Acat2

Caption: Enrichment plots from GSEA analysis. GSEA analysis showed that translational elongation, mitochondrial membrane organization, mitotic nuclear division, nucleoside monophosphate biosynthetic process, and mismatch repair oxidative phosphorylation was differentially enriched in the S100A16 high expression phenotype. Leukocyte tethering or rolling, regulation of CAMP-dependent protein kinase activity, negative regulation of CAMP-mediated signal, regulation of glutamate receptor signaling pathway, regulation of AMPA receptor activity, and regulation of excretion was differentially enriched in the low expression phenotype of S100A16. Translational elongation, mitochondrial membrane organization, mitotic nuclear division, nucleoside monophosphate biosynthetic process, and mismatch repair oxidative phosphorylation was differentially enriched in the low expression phenotype of S100A16. (A) Protein-protein interaction network for S100A16 in PDAC (B).
Paper: Expressional and Prognostic Value of S100A16 in Pancreatic Cancer Via Integrated Bioinformatics Analyses. Gangping Tu, et al. Front Cell Dev Biol. 2021;9:645641. PMC8072221, F12
Pathway figure: Expressional and Prognostic Value of S100A16 in Pancreatic Cancer Via Integrated Bioinformatics Analyses
